ROR1: innate immunity interactions
Curated in InnateDB. Organism: Homo sapiens.

STAT3 interacts with ROR1 (physical association; ROR1 dna). chromatin immunoprecipitation assay, B cell, peripheral blood lymphocyte, PMID 25733697